A drug

Properties
Source: Vitex agnus castus

Efficacy
Premenstrual syndrome therapeutic agent

The drug described above: Chaste berry extract
KEGG drug D10748

Classification
Classification of Japanese OTC drugs > Drugs for women > 49 Drugs for women's health
Risk category of Japanese OTC drugs > Second-class OTC drugs > Inorganic and organic chemicals > Dried chasteberry extracts
Rx-to-OTC switch list in Japan [br08314.html]

Comment
Verbenaceae Chaste berry fruit

Cross-references
PubChem: 273220344
